Compound: 8-Demethyltetracenomycin C
KEGG compound C12379

Properties
  Formula: C22H18O11
  Exact mass: 458.0849
  Mol weight: 458.37

Reactions
  Tetracenomycin B2 + 2 Oxygen + H2O + 2 NADPH + 2 H+ <=> 8-Demethyltetracenomycin C + 2 NADP+ + 2 H2O (R10954, EC 1.14.13.200)
  dTDP-L-rhamnose + 8-Demethyltetracenomycin C <=> dTDP + 8-Demethyl-8-alpha-L-rhamnosyltetracenomycin C (R10955, EC 2.4.1.331)

Pathways
  Biosynthesis of type II polyketide products (map01057)
  Metabolic pathways (map01100)
  Biosynthesis of secondary metabolites (map01110)

Modules
  Tetracenomycin C/8-demethyltetracenomycin C biosynthesis, tetracenomycin F2 => tetracenomycin C/8-demethyltetracenomycin C (M00783)
  Elloramycin biosynthesis, 8-demethyltetracenomycin C => elloramycin A (M00784)

Classification
  Lipids > PK  Polyketides > PK13 Aromatic polyketides > PK1312 Other aromatic polyketides

Cross-references
  PubChem: 582769
  NIKKAJI: J1.013.526E
